superpathway of coenzyme A biosynthesis I (bacteria)

Organisms with evidence: Escherichia coli K-12 substr. MG1655
Source: MetaCyc
The source copy stores no step order; order and directions below are inferred from shared metabolites.

Identifier: PANTOSYN-PWY
Pathway class: Coenzyme A Biosynthesis; Vitamin Biosynthesis
Sub-pathways: beta-alanine biosynthesis III; coenzyme A biosynthesis I (bacteria); phosphopantothenate biosynthesis I
Linked pathways: 3-methyl-2-oxobutanoate -> L-valine biosynthesis; (R)-pantothenate -> TRANS-ENZRXN-117
Expected taxonomic range: Bacteria
Key reactions: dephospho-CoA kinase
References: PMID 15893380, 16415216

Summary:
General Background

Coenzyme A (CoA) is a cofactor of ubiquitous occurrence in plants, bacteria, and animals needed in a large number of enzymatic reactions central to intermediary metabolism, including the oxidation of fatty acids, carbohydrates, and amino acids. Coenzyme A is the common acyl carrier in prokaryotic and eukaryotic cells required for a multitude of reactions for both biosynthetic and degradative pathways amongst others forming derivatives that are key intermediates in energy metabolism [PMID 16415216].

The biosynthesis of CoA is of equal importance with regard to its recognition as a target for antibacterial drug discovery and to the association of human neurodegenerative disorder with mutations in EC 2.7.1.33, pantothenate kinase [PMID 15893380].

About This Pathway

The CoA biosynthesis precursor 3-methyl-2-oxobutanoate is an intermediate in the synthesis of L-valine (see valine biosynthesis). This compound is converted in two steps to (R)-pantoate, as shown in phosphopantothenate biosynthesis I. The latter is converted into (R)-4'-phosphopantothenate is two steps, involving a β-alanine ligase and a kinase. In most organsims the ligase acts before the kinase (EC 6.3.2.1, pantoate—β-alanine ligase (AMP-forming) followed by EC 2.7.1.33, pantothenate kinase, as described in phosphopantothenate biosynthesis I and phosphopantothenate biosynthesis II. However, in archaea the order is reversed, and EC 2.7.1.169, pantoate kinase acts before EC 6.3.2.36, 4-phosphopantoate—β-alanine ligase, as described in phosphopantothenate biosynthesis III.

The kinases are feedback inhibited by CoA itself, accounting for the primary regulatory mechanism of CoA biosynthesis. The addition of L-cysteine to (R)-4'-phosphopantothenate, resulting in the formation of R-4'-phosphopantothenoyl-L-cysteine (PPC), is followed by decarboxylation of PPC to 4'-phosphopantetheine. The ultimate reaction is catalyzed by EC 2.7.1.24, dephospho-CoA kinase, which converts 4'-phosphopantetheine to CoA. All enzymes of this pathway are essential for growth.

The reactions in the biosynthetic route towards CoA are identical in most organisms, although there are differences in the functionality of the involved enzymes. In plants every step is catalyzed by single monofunctional enzymes, whereas in bacteria and mammals bifunctional enzymes are often employed [PMID 16415216].

Reactions in order:
1. a 5,10-methylenetetrahydrofolate + 3-methyl-2-oxobutanoate + H2O <=> 2-dehydropantoate + a tetrahydrofolate (EC 2.1.2.11; 3-CH3-2-OXOBUTANOATE-OH-CH3-XFER-RXN)
   enzyme: ketopantoate hydroxymethyltransferase [Arabidopsis thaliana], encoded by PANB1 (At2g46110); located in mitochondrion
   enzyme: 3-methyl-2-oxobutanoate hydroxymethyltransferase [Saccharomyces cerevisiae], encoded by ECM31 (YBR176W)
   enzyme: ketopantoate hydroxymethyltransferase, gene not recorded
   enzyme: 3-methyl-2-oxobutanoate hydroxymethyltransferase [Escherichia coli], encoded by panB (b0134); cofactors: Mg2+; inhibited by 5,6,7,8-tetrahydrofolate, D-valine, coenzyme A, formaldehyde, L-valine, isovalerate, pyruvate, 3-methyl-2-butanone, (R)-pantoate, (R)-pantothenate; located in cytosol
   enzyme: 3-methyl-2-oxobutanoate hydroxymethyltransferase [Arabidopsis thaliana], encoded by PANB2; located in mitochondrion
2. 2-dehydropantoate + NADPH + H+ => (R)-pantoate + NADP+ (EC 1.1.1.169; 2-DEHYDROPANTOATE-REDUCT-RXN)
   enzyme: 2-dehydropantoate 2-reductase [Escherichia coli], encoded by ilvC (b3774); located in cytosol
   enzyme: 2-dehydropantoate 2-reductase [Francisella tularensis], encoded by panG (Q5NF59)
   enzyme: 2-dehydropantoate 2-reductase [Escherichia coli], encoded by panE (b0425); inhibited by NADP+ (competitive), (R)-pantoate (noncompetitive); located in cytosol
3. H+ + L-aspartate => β-alanine + CO2 (EC 4.1.1.11; ASPDECARBOX-RXN)
   enzyme: aspartate 1-decarboxylase [Methanocaldococcus jannaschii], encoded by mfnA (MJ0050); cofactors: pyridoxal 5'-phosphate
   enzyme: aspartate 1-decarboxylase, gene not recorded (protein PanD α cleavage product + PanD β cleavage product); inhibited by D-cycloserine, acetyl-CoA-bound PanD maturation factor, hydroxylamine, sodium tetrahydridoborate, D-serine (competitive), hydrazine
   enzyme: aspartate 1-decarboxylase [Escherichia coli], encoded by panD
4. β-alanine + (R)-pantoate + ATP => H+ + (R)-pantothenate + diphosphate + AMP (EC 6.3.2.1; PANTOATE-BETA-ALANINE-LIG-RXN)
   enzyme: pantoate:β-alanine ligase [Lotus japonicus], encoded by PANC (O24035); activated by palmitate; inhibited by (R)-pantoate (uncompetitive)
   enzyme: pantoate:β-alanine ligase [Arabidopsis thaliana], encoded by PANC (At5g48840); located in cytosol
   enzyme: pantoate β-alanine ligase [Saccharomyces cerevisiae], encoded by PAN6 (YIL145C)
   enzyme: pantothenate synthetase [Escherichia coli], encoded by panC (b0133); cofactors: K+, Mg2+; inhibited by 3,3-dimethyl-2-oxobutyric acid 5-(6-aminopurin-9-yl)-3,4-dihydroxytetrahydrofuran-2-ylmethyl ester (competitive); located in cytosol
   follows step 2
5. (R)-pantothenate + ATP => H+ + (R)-4'-phosphopantothenate + ADP (EC 2.7.1.33; PANTOTHENATE-KIN-RXN)
   enzyme: pantothenate kinase [Escherichia coli], encoded by coaA (b3974); cofactors: Mg2+; inhibited by N-heptylpantothenamide (competitive), coenzyme A (competitive), N-pentylpantothenamide (competitive); located in cytosol
   enzyme: pantothenate kinase [Helicobacter pylori], encoded by coaX (HP_0862); located in cytosol
   enzyme: pantothenate kinase [Homo sapiens], encoded by PANK3 (Q9H999), PANK2 (Q9BZ23), PANK4 (Q9NVE7), PANK1 (Q8TE04)
   enzyme: pantothenate kinase [Arabidopsis thaliana], encoded by AtPANK2 (At4g32180), AtPANK1
   enzyme: pantothenate kinase, gene not recorded (protein pantothenate kinase 1)
   enzyme: pantothenate kinase [Saccharomyces cerevisiae], encoded by CAB1 (YDR531W)
6. (R)-4'-phosphopantothenate + L-cysteine + CTP => (R)-4'-phosphopantothenoyl-L-cysteine + diphosphate + CMP + H+ (EC 6.3.2.5; P-PANTOCYSLIG-RXN)
   enzyme: phosphopantothenoylcysteine synthetase [Escherichia coli], encoded by dfp (b3639); cofactors: Mg2+; inhibited by (R)-4'-phosphopantothenate; located in cytosol
7. H+ + (R)-4'-phosphopantothenoyl-L-cysteine => 4'-phosphopantetheine + CO2 (EC 4.1.1.36; P-PANTOCYSDECARB-RXN)
   enzyme: phosphopantothenoylcysteine decarboxylase, gene not recorded
   enzyme: phosphopantothenoylcysteine decarboxylase [Saccharomyces cerevisiae], encoded by CAB3 (YKL088W) + VHS3 (YOR054C) + SIS2 (YKR072C)
   enzyme: phosphopantothenoylcysteine decarboxylase [Homo sapiens], encoded by PPCDC (MDS018)
   enzyme: 4'-phosphopantothenoylcysteine decarboxylase [Escherichia coli], encoded by dfp (b3639); cofactors: FMN; located in cytosol
   enzyme: phosphopantothenoylcysteine decarboxylase [Arabidopsis thaliana], encoded by AtCoaC
8. H+ + 4'-phosphopantetheine + ATP => 3'-dephospho-CoA + diphosphate (EC 2.7.7.3; PANTEPADENYLYLTRAN-RXN)
   enzyme: pantetheine-phosphate adenylyltransferase [Escherichia coli], encoded by coaD (b3634); cofactors: Mg2+; inhibited by coenzyme A (competitive); located in cytosol
   enzyme: 4'-phosphopantetheine adenylyltransferase, gene not recorded
   enzyme: 4'-phosphopantotheine adenylyltransferase [Homo sapiens], encoded by COASY (PSEC0106)
   enzyme: pantetheine-phosphate adenylyltransferase [Saccharomyces cerevisiae], encoded by CAB4 (YGR277C)
   enzyme: 4'-phosphopantotheine adenylyltransferase [Arabidopsis thaliana], encoded by AtCoaD
9. 3'-dephospho-CoA + ATP => coenzyme A + ADP + H+ (EC 2.7.1.24; DEPHOSPHOCOAKIN-RXN)
   enzyme: dephospho-CoA kinase [Saccharomyces cerevisiae], encoded by CAB5 (YDR196C)
   enzyme: dephospho-CoA kinase [Homo sapiens], encoded by COASY (PSEC0106)
   enzyme: dephospho-CoA kinase [Escherichia coli], encoded by coaE (b0103); located in cytosol
   enzyme: dephospho-CoA kinase, gene not recorded
   enzyme: dephospho-CoA kinase [Arabidopsis thaliana], encoded by AtCoaE

Genes (34): PANB1, ECM31, panB, PANB2, ilvC, panG, panE, mfnA, panD, PANC, PAN6, panC, coaA, coaX, PANK3, PANK2, AtPANK2, PANK4, PANK1, CAB1, AtPANK1, dfp, CAB3, VHS3, SIS2, PPCDC, AtCoaC, coaD, COASY, CAB4, AtCoaD, CAB5, coaE, AtCoaE
